CTP biosynthesis via de novo pathway in Chelativorans sp. (strain BNC1)

Class: Pyrimidine metabolism

Sub-pathway: UDP from UMP (UMPK route)
Step 1 of 1: Uridylate kinase, gene pyrH (Meso_1383), UniProt Q11IJ6, EC 2.7.4.22
  UMP + ATP = UDP + ADP [RHEA:24400]
  Regulation: Allosterically activated by GTP. Inhibited by UTP.
  Location: Cytoplasm
  Evidence for the pathway: by sequence model

Sub-pathway: CTP from UDP
Step 2 of 2: CTP synthase, gene pyrG (Meso_1634), UniProt Q11HU6, EC 6.3.4.2
  UTP + L-glutamine + ATP + H2O = CTP + L-glutamate + ADP + phosphate + 2 H(+) [RHEA:26426]
  L-glutamine + H2O = L-glutamate + NH4(+) [RHEA:15889]
  UTP + NH4(+) + ATP = CTP + ADP + phosphate + 2 H(+) [RHEA:16597]
  Regulation: Allosterically activated by GTP, when glutamine is the substrate; GTP has no effect on the reaction when ammonia is the substrate. The allosteric effector GTP functions by stabilizing the protein conformation that binds the tetrahedral intermediate(s) formed during glutamine hydrolysis. Inhibited by the product CTP, via allosteric rather than competitive inhibition.
  Function: Catalyzes the ATP-dependent amination of UTP to CTP with either L-glutamine or ammonia as the source of nitrogen. Regulates intracellular CTP levels through interactions with the four ribonucleotide triphosphates.
  Evidence for the pathway: by sequence model
